dinotefuran
Danio rerio, Comparative Toxicogenomics Database, MeSH C465368

Effects on cell and tissue processes:
- dinotefuran results in decreased locomotory behavior, in Brain, Muscles (PMID 37149154)
- dinotefuran affects motor behavior, in Brain, Muscles (PMID 37149154)
